sox10 (ZFIN:ZDB-GENE-011207-1)
GO-CAM causal activity model. Organism: Danio rerio.

Annotated activities:
- sox10 acts causally upstream of or within positive regulation of gene expression [genetic interaction: PMID 19527705]
- sox10 acts causally upstream of or within developmental pigmentation [mutant phenotype: PMID 9007256]
- sox10 acts causally upstream of or within glial cell development [mutant phenotype: PMID 30924555]
- sox10 acts causally upstream of or within Schwann cell differentiation [mutant phenotype: PMID 17065232]
- sox10 acts causally upstream of or within melanocyte differentiation [genetic interaction: PMID 22562198]
- sox10 acts causally upstream of or within neural crest cell development [mutant phenotype: PMID 11684650]
- sox10 acts causally upstream of or within inner ear development [mutant phenotype: PMID 19132125]
- sox10 acts causally upstream of or within cranial skeletal system development [genetic interaction: PMID 27418670]
- sox10 acts causally upstream of or within pigment cell differentiation [mutant phenotype: PMID 9007256]
- sox10 acts causally upstream of or within neural crest cell migration [mutant phenotype: PMID 15817223]
- sox10 acts causally upstream of or within otic vesicle morphogenesis [mutant phenotype: PMID 9007247]
- sox10 acts causally upstream of or within negative regulation of neurogenesis [mutant phenotype: PMID 15677337]
- sox10 acts causally upstream of or within oligodendrocyte differentiation [mutant phenotype: PMID 17065232]
- sox10 acts causally upstream of or within otolith development [mutant phenotype: PMID 19132125]
- sox10 acts causally upstream of or within glial cell differentiation [genetic interaction: PMID 19570850]
- sox10 acts causally upstream of or within myelination in peripheral nervous system [genetic interaction: PMID 27418670]
- sox10 acts causally upstream of or within pigmentation [mutant phenotype: PMID 27418670]
- sox10 acts causally upstream of or within semicircular canal morphogenesis [mutant phenotype: PMID 19132125]
- sox10 acts causally upstream of or within retina development in camera-type eye [mutant phenotype: PMID 30924555]
- sox10 acts causally upstream of or within Schwann cell development [mutant phenotype: PMID 18176560]
- sox10 acts causally upstream of or within enteric nervous system development [mutant phenotype: PMID 15817223]